Pathway: L-valine biosynthesis
Organism: Trichodesmium erythraeum (strain IMS101)

Class: Amino-acid biosynthesis

Sub-pathway: L-valine from pyruvate
Step 2 of 4: Ketol-acid reductoisomerase (NADP(+)), gene ilvC (Tery_4335), UniProt Q10WP7, EC 1.1.1.86
  (2R)-2,3-dihydroxy-3-methylbutanoate + NADP(+) = (2S)-2-acetolactate + NADPH + H(+) [RHEA:22068]
  (2R,3R)-2,3-dihydroxy-3-methylpentanoate + NADP(+) = (S)-2-ethyl-2-hydroxy-3-oxobutanoate + NADPH + H(+) [RHEA:13493]
  Cofactors: Mg(2+)
  Function: Involved in the biosynthesis of branched-chain amino acids (BCAA). Catalyzes an alkyl-migration followed by a ketol-acid reduction of (S)-2-acetolactate (S2AL) to yield (R)-2,3-dihydroxy-isovalerate. In the isomerase reaction, S2AL is rearranged via a Mg-dependent methyl migration to produce 3-hydroxy-3-methyl-2-ketobutyrate (HMKB). In the reductase reaction, this 2-ketoacid undergoes a metal-dependent reduction by NADPH to yield (R)-2,3-dihydroxy-isovalerate.
  Evidence for the pathway: by sequence model
Step 3 of 4: Dihydroxy-acid dehydratase, gene ilvD (Tery_0019), UniProt Q11AD1, EC 4.2.1.9
  (2R)-2,3-dihydroxy-3-methylbutanoate => 3-methyl-2-oxobutanoate + H2O [RHEA:24809]
  (2R,3R)-2,3-dihydroxy-3-methylpentanoate => (S)-3-methyl-2-oxopentanoate + H2O [RHEA:27694]
  Cofactors: [2Fe-2S] cluster, Mg(2+)
  Function: Functions in the biosynthesis of branched-chain amino acids. Catalyzes the dehydration of (2R,3R)-2,3-dihydroxy-3-methylpentanoate (2,3-dihydroxy-3-methylvalerate) into 2-oxo-3-methylpentanoate (2-oxo-3-methylvalerate) and of (2R)-2,3-dihydroxy-3-methylbutanoate (2,3-dihydroxyisovalerate) into 2-oxo-3-methylbutanoate (2-oxoisovalerate), the penultimate precursor to L-isoleucine and L-valine, respectively.
  Evidence for the pathway: by sequence model
